A compound

[Properties]
* Formula: C3H5NO4
* Exact mass: 119.0219
* Mol weight: 119.08

[Reactions]
* beta-Alanine <=> this compound (R00916)
* this compound + NADP+ <=> 3-Nitroacrylate + NADPH + H+ (R03900, EC 1.3.1.16)

[Pathways]
* beta-Alanine metabolism (map00410)

This compound is beta-Nitropropanoate.
KEGG compound C05669
Also called: beta-Nitropropanoic acid; beta-Nitropropionic acid; 3-Nitropropanoate; 3-Nitropropionic acid

[Cross-references]
* CAS: 504-88-1
* PubChem: 7977
* ChEBI: 16348
* KNApSAcK: C00018684
* PDB-CCD: 3NP[PDBj]
* J-GLOBAL: J12.998D
